Curated chemical-gene interactions, Comparative Toxicogenomics Database
Organism: Mus musculus

The compound results in increased secretion of protein:
- Ifng, Il4 (PMID 12482940)

The compound results in decreased expression of protein:
- Klrb1c (PMID 30993380)

Interactions in context:
- [Ovalbumin co-treated with the compound] results in decreased expression of GATA3 mRNA (PMID 30803854)
- [Floxacillin co-treated with the compound] results in increased expression of GPT protein (PMID 30993380)
- [Alcohols co-treated with the compound] results in increased expression of IFNG protein (PMID 25499027)
- [Ovalbumin co-treated with the compound] results in increased secretion of IFNG protein (PMID 30803854)
- [Ovalbumin co-treated with the compound] results in decreased secretion of IL10 protein (PMID 30803854)
- [Ovalbumin co-treated with the compound] results in decreased secretion of IL13 protein (PMID 30803854)
- [Ovalbumin co-treated with the compound] results in decreased secretion of IL17A protein (PMID 30803854)
- [Ovalbumin co-treated with the compound] results in decreased secretion of IL4 protein (PMID 30803854)
- [Ovalbumin co-treated with the compound] results in decreased secretion of IL5 protein (PMID 30803854)
- [Ovalbumin co-treated with the compound] results in decreased expression of RORC mRNA alternative form (PMID 30803854)
- [Ovalbumin co-treated with the compound] results in increased expression of TBX21 mRNA (PMID 30803854)

Effects on cell and tissue processes:
- [Ovalbumin co-treated with the compound] results in increased negative regulation of T-helper 17 type immune response, in Neck, Lymph Nodes, CD4-Positive T-Lymphocytes, Cells, Cultured (PMID 30803854)
- [Ovalbumin co-treated with the compound] results in increased negative regulation of T-helper 2 cell cytokine production, in Neck, Lymph Nodes, CD4-Positive T-Lymphocytes, Cells, Cultured (PMID 30803854)
- [Ovalbumin co-treated with the compound] results in increased positive regulation of T-helper 1 cell cytokine production, in Neck, Lymph Nodes, CD4-Positive T-Lymphocytes, Cells, Cultured (PMID 30803854)

Compound: alpha-galactosylceramide (MeSH C493154)
